Organism: Bacillus subtilis 168
Source: SubtiWiki

Genes in order:
1. sspO (BSU_17990): small acid-soluble spore protein (minor)
2. sspP (BSU_17980): probable small acid-soluble spore protein (minor)

Sigma factor: sigG

Operon: sspO to sspP operon
